# phytoene desaturase
KEGG ortholog K10027
Symbol: crtI
EC: 1.3.99.26, 1.3.99.28, 1.3.99.29, 1.3.99.31

Reactions catalysed
* all-trans-Phytofluene + Acceptor <=> all-trans-zeta-Carotene + Reduced acceptor (R04787)
* all-trans-zeta-Carotene + Reduced acceptor + Oxygen <=> all-trans-Neurosporene + 2 H2O + Acceptor (R04798)
* all-trans-Neurosporene + Reduced acceptor + Oxygen <=> Lycopene + Acceptor + 2 H2O (R04800)
* 15-cis-Phytoene + 3 Acceptor <=> all-trans-Neurosporene + 3 Reduced acceptor (R09691)
* 15-cis-Phytoene + Acceptor <=> all-trans-Phytofluene + Reduced acceptor (R09692)

Pathways
* Carotenoid biosynthesis (map00906)
* Metabolic pathways (map01100)
* Biosynthesis of secondary metabolites (map01110)

Modules
* Lycopene biosynthesis, geranylgeranyl-PP => lycopene (M00097)

Functional classification
* Enzymes > 1. Oxidoreductases > 1.3  Acting on the CH-CH group of donors > 1.3.99  With unknown physiological acceptors > 1.3.99.26  all-trans-zeta-carotene desaturase
* Enzymes > 1. Oxidoreductases > 1.3  Acting on the CH-CH group of donors > 1.3.99  With unknown physiological acceptors > 1.3.99.28  phytoene desaturase (neurosporene-forming)
* Enzymes > 1. Oxidoreductases > 1.3  Acting on the CH-CH group of donors > 1.3.99  With unknown physiological acceptors > 1.3.99.29  phytoene desaturase (zeta-carotene-forming)
* Enzymes > 1. Oxidoreductases > 1.3  Acting on the CH-CH group of donors > 1.3.99  With unknown physiological acceptors > 1.3.99.31  phytoene desaturase (lycopene-forming)

Cross-references
* COG: COG1233
* GO: 0016166

References
* Tsuchiya T et al. The cyanobacterium Gloeobacter violaceus PCC 7421 uses bacterial-type phytoene desaturase in carotenoid biosynthesis. FEBS Lett 579:2125-9 (2005) doi:10.1016/j.febslet.2005.02.066
* Lang HP et al. Early steps in carotenoid biosynthesis: sequences and transcriptional analysis of the crtI and crtB genes of Rhodobacter sphaeroides and overexpression and reactivation of crtI in Escherichia coli and R. sphaeroides. J Bacteriol 176:3859-69 (1994) PMID:8021167
* Iniesta AA et al. Cooperation of two carotene desaturases in the production of lycopene in Myxococcus xanthus. FEBS J 274:4306-14 (2007) doi:10.1111/j.1742-4658.2007.05960.x
